MNXR182905: NADPH2:quinone oxidoreductase

Reaction: 2 C15602 (MNXM496895) + NADPH (MNXM738702) = NADP(+) (MNXM5) + 2 Semidione (MNXM730661)
Not balanced or not checked.

The same reaction in each source database:
- ModelSEED rxn39335 (NADPH2:quinone oxidoreductase): NADPH + H+ + 2 C15602 = NADP + 2 Semidione
